Complex: Prp9p/Prp11p/Prp21p complex(SF3a complex)
Organism: Saccharomyces cerevisiae S288C
Source: CYC2008 curated catalogue

Subunits:
1. PRP11
2. PRP21
3. PRP9

Method: Affinity Capture-MS
References: PMID 8211114